NagR regulon
Streptococcus pyogenes M1 GAS, RegPrecise 3

Biological process: N-acetylglucosamine utilization
Effector: N-acetylglucosamine-6-phosphate
Regulator family: GntR/Others
Regulator locus tag: SPy1202
Regulog: NagR - Streptococcaceae
Regulator type: Transcription factor
Regulation mode: repressor
Size: 3 genes in 3 operons
Method: comparative genomics reconstruction; positions are relative to the first gene's start codon

Regulated operons:
- nagB. Sites: AAATTGGTATATACCATATA at -64 (score 6.5); CGAAAGGTCTATACCAATTA at -35 (score 5.4). Genes: nagB (SPy1399): Glucosamine-6-phosphate deaminase (EC 3.5.99.6).
- glmS. Sites: TAATTAGACTATACCAATTT at -150 (score 6.1); TAATTAGACTATACCAATTA at -72 (score 6.2). Genes: glmS (SPy1280): Glucosamine--fructose-6-phosphate aminotransferase [isomerizing] (EC 2.6.1.16).
- nagA. Site: AAAGTGGTATATACCATTTA at -68 (score 6.3). Genes: nagA (SPy1694): N-acetylglucosamine-6-phosphate deacetylase (EC 3.5.1.25).
